allergovit
Homo sapiens, Comparative Toxicogenomics Database, MeSH C099681

Allergovit results in increased expression of protein:
- IFNG (PMID 12239597)

Allergovit results in decreased expression of protein:
- IL4R (PMID 12239597)
